Pathway figure: Involvement of the Akt and Kras pathway in breast cancer
Paper: Unravelling Structure, Localization, and Genetic Crosstalk of KLF3 in Human Breast Cancer. Khushbukhat Khan, et al. Biomed Res Int. 2020;2020:1354381. PMC7803292, F15
Text mining of the figure suggests these Homo sapiens genes: PTPN12, TPD52, MAL2, KRAS, MTOR, MDM2, CDH1, CDK4, KLF8, KLF3, E2F1

Caption: The involvement of the Akt and Kras pathway in breast cancer. Akt and Kras pathways were majorly involved in the progression of breast cancer. These two pathways were regulated by TPD52, miR-124, KLF3, PKCε, and several other downstream effectors. The deregulated expression of TPD52, KLF3, miR-124, and PKCε led to the overexpression of these two oncogenic pathways which in turn promoted cell survival and proliferation. Moreover, the partner genes of KLF3, TPD52, miR-124, and PKCε were extracted through STRING software [].
